Reaction: 2-oxoglutarate (MNXM1368744) + 5-Hydroxymethyluracil (MNXM1368888) + O2 (MNXM735438) = CO2 (MNXM13) + succinate (MNXM25) + 5-formyluracil (MNXM4866) + H2O (WATER)
Mass and charge balanced.
Compounds:
- 2-oxoglutarate (MNXM1368744; chebi:16810), C5H4O5, charge -2, SMILES O=C([O-])CCC(=O)C(=O)[O-]
- 5-Hydroxymethyluracil (MNXM1368888; seedM:cpd01980), C5H6N2O3, charge 0, SMILES O=C1N=CC(CO)C(=O)N1
- O2 (MNXM735438; chebi:15379), O2, charge 0, SMILES O=O
- CO2 (MNXM13; chebi:16526), CO2, charge 0, SMILES O=C=O
- succinate (MNXM25; chebi:30031), C4H4O4, charge -2, SMILES O=C([O-])CCC(=O)[O-]
- 5-formyluracil (MNXM4866; chebi:80961), C5H4N2O3, charge 0, SMILES O=CC1=CNC(=O)NC1=O
- H2O (WATER; mnx:WATER), H2O, charge 0, SMILES [H]O[H]

The same reaction in each source database:
- ModelSEED: O2 + 2-Oxoglutarate + 5-Hydroxymethyluracil = H2O + CO2 + Succinate + 5-Formyluracil

Names: 5-hydroxymethyluracil,2-oxoglutarate:oxygen oxidoreductase; R08610; rxn1008_p; rxn1008_g; thymine dioxygenase
EC numbers: 1.14.11.6 (thymine dioxygenase)
Source identifiers: ModelSEED rxn14323, ModelSEED rxn32543, ModelSEED rxn32573
MetaNetX MNXR196155
